Pathway: UMP biosynthesis via salvage pathway
Organism: Pyrobaculum aerophilum (strain ATCC 51768 / DSM 7523 / JCM 9630 / CIP 104966 / NBRC 100827 / IM2)

Class: Pyrimidine metabolism

Sub-pathway: UMP from uracil
Step 1 of 1: Uracil phosphoribosyltransferase, gene upp (PAE1598), UniProt Q8ZWV9, EC 2.4.2.9
  UMP + diphosphate = 5-phospho-alpha-D-ribose 1-diphosphate + uracil [RHEA:13017]
  Cofactors: Mg(2+)
  Regulation: Allosterically activated by GTP.
  Function: Catalyzes the conversion of uracil and 5-phospho-alpha-D-ribose 1-diphosphate (PRPP) to UMP and diphosphate.
  Evidence for the pathway: by sequence model
